# mis4

Organism: Schizosaccharomyces pombe
Source: Gene Ontology annotations (PomBase)

Activated targets (1):
- psm1 (SPBC29A10.04), cohesin subunit Psm1: target of ATPase activator activity, direct assay, PMID 33176147

Regulator gene: SPAC31A2.05c, adherin Mis4
